Organism: Homo sapiens
Location: Cell membrane
General function: Involved in GTP binding
Specific function: Binds GTP saturably and exhibits a low intrinsic rate of GTP hydrolysis
Domains: Ras (PF00071)

Associated metabolites:
Guanosine triphosphate

Gene Ontology:
Component: cell part; membrane; intracellular
Function: hydrolase activity, acting on acid anhydrides; hydrolase activity, acting on acid anhydrides, in phosphorus-containing anhydrides; pyrophosphatase activity; purine nucleotide binding; nucleoside-triphosphatase activity; guanyl nucleotide binding; guanyl ribonucleotide binding; gtp binding; gtpase activity; hydrolase activity; catalytic activity; nucleoside binding; purine nucleoside binding; nucleotide binding; adenyl nucleotide binding; adenyl ribonucleotide binding; atp binding; protein binding; transcription factor binding; binding
Process: intracellular signal transduction; small gtpase mediated signal transduction; regulation of biological process; biological regulation; signal transduction; regulation of cellular process; regulation of transcription, dna-dependent; regulation of transcription; regulation of gene expression; regulation of macromolecule metabolic process; regulation of metabolic process

References:
PMID 14702039, PMID 15489334, PMID 12508121

Protein: GTP-binding protein REM 2 (gene REM2, UniProt Q8IYK8, HMDBP08537, locus 14q11.2); also called Rad and Gem-like GTP-binding protein 2